# FOXO4 (forkhead box O4)

Organism: Homo sapiens
Source: PhosphoSitePlus regulatory sites

Modified sites with a known effect (12):
- T32 phosphorylation: QSRPRSCtWPLPRPE | function: intracellular localization | process: transcription, inhibited | PMID 16272144
- K186 acetylation: MLNPEGGkSGKAPRR | domain Forkhead | function: activity, inhibited | process: transcription, inhibited | PMID 12964026
- K189 acetylation: PEGGKSGkAPRRRAA | domain Forkhead | function: activity, inhibited | process: transcription, inhibited | PMID 12964026
- S197 phosphorylation: APRRRAAsMDSSSKL | function: intracellular localization | process: apoptosis, altered; transcription, inhibited | PMID 10217147; 11313479; 16272144; 18794113
- T227 phosphorylation: PAPPEGAtPTSPVGH | process: carcinogenesis, altered; transcription, altered | PMID 20959475
- S230 phosphorylation: PEGATPTsPVGHFAK | process: carcinogenesis, altered; transcription, altered | PMID 20959475
- S262 phosphorylation: TFRPRSSsNASSVST | function: intracellular localization | process: transcription, inhibited | PMID 10217147; 11313479
- S265 phosphorylation: PRSSSNAsSVSTRLS | function: protein degradation; phosphorylation | note: 26 S proteasome-mediated FOXO4 proteolysis in the nuclei of RAS mutant colon cancer cells | PMID 28945225
- S268 phosphorylation: SSNASSVsTRLSPLR | function: protein degradation; phosphorylation | note: 26 S proteasome-mediated FOXO4 proteolysis in the nuclei of RAS mutant colon cancer cells | PMID 28945225
- K407 acetylation: GGLPSSSkLATGVGL | function: activity, inhibited | process: transcription, inhibited | PMID 12964026
- T451 phosphorylation: PIPKALGtPVLTPPT | function: intracellular localization | process: cell cycle regulation; transcription, induced | PMID 11689711; 15538382
- T455 phosphorylation: ALGTPVLtPPTEAAS | function: intracellular localization | process: cell cycle regulation; transcription, induced | PMID 11689711; 15538382

Protein type: DNA-binding; Oncoprotein; Transcription factor
UniProt: P98177
